Pathway figure: Biosynthetic pathway of (-)-matairesinol and (-)-arctigenin in the Forsythia species
Paper: Isolation and Identification of Allelopathic Substances from Forsythia suspensa Leaves, and Their Metabolism and Activity. Hisashi Kato-Noguchi, et al. Plants (Basel). 2024 Mar;13(5). PMC10935053, F12

Caption: The biosynthetic pathway of (-)-matairesinol and (-)-arctigenin in the Forsythia species. PLR: pinoresinol/lariciresinol reductase, SIRD: secoisolariciresinol dehydrogenase, OMT: O-methyltransferases
